MNXR203318: reaction in the MetaNetX namespace

Reaction: a ubiquinone (MNXM1088977) + S-adenosyl-L-homocysteine (MNXM1102167) = S-adenosyl-L-methionine (MNXM1363767) + a 3-demethylubiquinone (MNXM1560895)
Not balanced or not checked.
Compounds:
- a ubiquinone (MNXM1088977; rheaP:9565)
- S-adenosyl-L-homocysteine (MNXM1102167; chebi:57856), C14H20N6O5S, charge 0, SMILES NC1=NC=NC2=C1N=CN2[C@@H]1O[C@H](CSCC[C@H]([NH3+])C(=O)[O-])[C@@H](O)[C@H]1O
- S-adenosyl-L-methionine (MNXM1363767; chebi:59789), C15H23N6O5S, charge 1, SMILES C[S+](CC[C@H]([NH3+])C(=O)[O-])C[C@H]1O[C@@H](N2C=NC3=C2N=CN=C3N)[C@H](O)[C@@H]1O
- a 3-demethylubiquinone (MNXM1560895; rheaP:19654)

The same reaction in each source database:
- Rhea 81215: a 3-demethylubiquinone + S-adenosyl-L-methionine = a ubiquinone + S-adenosyl-L-homocysteine
